Organism: Bos taurus
Type: enzyme
General function: Involved in melanocortin receptor activity
Specific function: Receptor for MSH (alpha, beta and gamma) and ACTH. The activity of this receptor is mediated by G proteins which activate adenylate cyclase. This receptor is a possible mediator of the immunomodulation properties of melanocortins (By similarity).

## Associated metabolites
Adenosine monophosphate

Protein: Melanocortin receptor 5 (gene MC5R, UniProt P56451, BMDBP01827)